PNT1 (SGD:S000005792)
Organism: Saccharomyces cerevisiae S288C
Type: Gene Ontology causal activity model

Annotated activities:
- PNT1 has no recorded molecular function [GO_REF:0000015]
- PNT1 acts in protein insertion into mitochondrial inner membrane from matrix [PMID 10490599]
Other statements:
- PNT1 (located in mitochondrial inner membrane) [PMID 10490599]
- PNT1 (located in mitochondrion) [PMID 24769239]